Organism: Yersinia pestis (strain Pestoides F)

Regulator: Arginine repressor, gene argR (YPDSF_3566), UniProt A4TRK4
  Location: Cytoplasm
  Function: Regulates arginine biosynthesis genes.

Sub-pathway: L-arginine from L-ornithine and carbamoyl phosphate
Step 1 of 3: Ornithine carbamoyltransferase, gene argI (YPDSF_3256), UniProt A4TQQ1, EC 2.1.3.3
  carbamoyl phosphate + L-ornithine = L-citrulline + phosphate + H(+) [RHEA:19513]
  Location: Cytoplasm
  Evidence for the pathway: by sequence model
Step 2 of 3: Argininosuccinate synthase, gene argG (YPDSF_1406), UniProt A4TKI3, EC 6.3.4.5
  L-citrulline + L-aspartate + ATP = 2-(N(omega)-L-arginino)succinate + AMP + diphosphate + H(+) [RHEA:10932]
  Location: Cytoplasm
  Evidence for the pathway: by sequence model
Step 3 of 3: Argininosuccinate lyase, gene argH (YPDSF_3535), UniProt A4TRH3, EC 4.3.2.1
  2-(N(omega)-L-arginino)succinate = fumarate + L-arginine [RHEA:24020]
  Location: Cytoplasm
  Evidence for the pathway: by sequence model

Sub-pathway: N(2)-acetyl-L-ornithine from L-glutamate
Step 2 of 4: Acetylglutamate kinase, gene argB (YPDSF_3536), UniProt A4TRH4, EC 2.7.2.8
  N-acetyl-L-glutamate + ATP = N-acetyl-L-glutamyl 5-phosphate + ADP [RHEA:14629]
  Location: Cytoplasm
  Function: Catalyzes the ATP-dependent phosphorylation of N-acetyl-L-glutamate.
  Evidence for the pathway: by sequence model

Pathway: L-arginine biosynthesis (amino-acid biosynthesis) in Yersinia pestis (strain Pestoides F).
